Lipopolysaccharide-binding protein (gene LBP, UniProt P18428, HMDBP11446, locus 20q11.23); also called LBP

Organism: Homo sapiens
Location: Secreted
General function: Involved in lipid binding
Specific function: Binds to the lipid A moiety of bacterial lipopolysaccharides (LPS), a glycolipid present in the outer membrane of all Gram-negative bacteria. The LBP/LPS complex seems to interact with the CD14 receptor
Domains: LBP_BPI_CETP (PF01273), LBP_BPI_CETP_C (PF02886)

Associated metabolites:
Cer(d18:1/12:0); Cer(d18:1/18:1(9Z)); Cer(d18:1/16:0); Cer(d18:1/18:0); Cer(d18:1/20:0); Cer(d18:1/22:0); Cer(d18:1/24:1(15Z)); Cer(d18:1/26:0); Cer(d18:1/24:0); Cer(d18:1/25:0); Cer(t18:0/16:0); Cer(d18:1/23:0); Cer(d18:0/12:0); Cer(d18:0/14:0); Cer(d18:0/16:0); Cer(d18:0/18:0); Cer(d18:0/18:1(11Z)); Cer(d18:0/18:1(9Z)); Cer(d18:0/20:0); Cer(d18:0/22:0); Cer(d18:0/22:1(13Z)); Cer(d18:0/23:0); Cer(d18:0/24:0); Cer(d18:0/24:1(15Z)); Cer(d18:0/25:0); Cer(d18:0/26:0); Cer(d18:0/26:1(17Z)); Cer(d18:1/14:0); Cer(d18:1/18:1(11Z)); Cer(d18:1/22:1(13Z)); Sphingosine; Sphingosine 1-phosphate; Glucosylsphingosine; Galactosylsphingosine; Phytosphingosine; Phytosphingosine-1-P; Sphinganine; Sphinganine 1-phosphate; 3-Dehydrosphinganine; 3-O-Sulfogalactosylceramide (d18:1/24:0); Galabiosylceramide (d18:1/9Z-18:1); Galabiosylceramide (d18:1/16:0); Galabiosylceramide (d18:1/18:0); Galabiosylceramide (d18:1/20:0); Galabiosylceramide (d18:1/22:0); Galabiosylceramide (d18:1/24:1(15Z)); Galabiosylceramide (d18:1/26:1(17Z)); Galabiosylceramide (d18:1/26:0); Galabiosylceramide (d18:1/24:0); Galabiosylceramide (d18:1/25:0); LacCer(d18:1/12:0); LacCer(d18:1/24:1(15Z)); LacCer(d18:1/26:1(17Z)); LacCer(d18:1/26:0); LacCer(d18:1/25:0); Trihexosylceramide (d18:1/12:0); Trihexosylceramide (d18:1/9Z-18:1); Trihexosylceramide (d18:1/16:0); Trihexosylceramide (d18:1/18:0); Trihexosylceramide (d18:1/20:0); Trihexosylceramide (d18:1/22:0); Trihexosylceramide (d18:1/24:1(15Z)); Trihexosylceramide (d18:1/26:1(17Z)); Trihexosylceramide (d18:1/24:0); Trihexosylceramide (d18:1/25:0); Tetrahexosylceramide (d18:1/12:0); Tetrahexosylceramide (d18:1/9Z-18:1); Tetrahexosylceramide (d18:1/16:0); Tetrahexosylceramide (d18:1/18:0); Tetrahexosylceramide (d18:1/20:0); Tetrahexosylceramide (d18:1/22:0); Tetrahexosylceramide (d18:1/24:1(15Z)); Tetrahexosylceramide (d18:1/26:1(17Z)); Tetrahexosylceramide (d18:1/26:0); Tetrahexosylceramide (d18:1/24:0); Tetrahexosylceramide (d18:1/25:0); GlcCer(d18:1/12:0); GlcCer(d18:1/9Z-18:1); GlcCer(d18:1/16:0); GlcCer(d18:1/18:0); GlcCer(d18:1/20:0); GlcCer(d18:1/22:0); GlcCer(d18:1/24:1(15Z)); GlcCer(d18:1/26:1(17Z)); GlcCer(d18:1/26:0); GlcCer(d18:1/24:0); GlcCer(d18:1/25:0); LacCer(d18:1/16:0); Dihydroceramide; Galactosylceramide (d18:1/16:0); Galactosylceramide (d18:1/18:0); Galactosylceramide (d18:1/20:0); Galactosylceramide (d18:1/22:0); Galactosylceramide (d18:1/24:1(15Z)); Galactosylceramide (d18:1/26:1(17Z)); Galactosylceramide (d18:1/18:1(9Z)); LacCer(d18:1/18:0); Lactosyceramide (d18:1/18:1(9Z)); LacCer(d18:1/22:0); LacCer(d18:1/24:0); Inositol-P-ceramide; Mannosyl-diinositol-phosphorylceramide; Mannosyl-inositol-phosphorylceramide; 3-O-Sulfogalactosylceramide (d18:1/12:0); 3-O-Sulfogalactosylceramide (d18:1/14:0); 3-O-Sulfogalactosylceramide (d18:1/16:0); 3-O-Sulfogalactosylceramide (d18:1/18:0); 3-O-Sulfogalactosylceramide (d18:1/20:0); 3-O-Sulfogalactosylceramide (d18:1/22:0); 3-O-Sulfogalactosylceramide (d18:1/18:1(9Z)); 3-O-Sulfogalactosylceramide (d18:1/24:1(15Z)); 3-O-Sulfogalactosylceramide (d18:1/26:1(17Z)); Galactosylceramide (d18:1/12:0); Galactosylceramide (d18:1/14:0); SM(d18:1/18:0); SM(d18:0/16:0); SM(d18:1/16:0); SM(d16:1/24:1(15Z)); SM(d17:1/24:0); SM(d17:1/24:1(15Z)); SM(d18:1/24:0); SM(d18:1/26:0); SM(d19:1/24:1(15Z)); SM(d18:0/12:0); SM(d18:0/14:0); SM(d18:0/18:0); SM(d18:0/18:1(11Z)); SM(d18:0/18:1(9Z)); SM(d18:0/20:0); SM(d18:0/22:0); SM(d18:0/22:1(13Z)); SM(d18:0/23:0); SM(d18:0/24:0); SM(d18:0/24:1(15Z)); SM(d18:1/12:0); SM(d18:1/14:0); SM(d18:1/18:1(11Z)); SM(d18:1/18:1(9Z)); SM(d18:1/20:0); SM(d18:1/22:0); SM(d18:1/22:1(13Z)); SM(d18:1/23:0); SM(d18:1/24:1(15Z)); N-Glycoloylganglioside GM2; N-Glycoloylganglioside GM1; Ganglioside GM3 (d18:1/12:0); Ganglioside GM3 (d18:1/9Z-18:1); Ganglioside GM3 (d18:1/16:0); Ganglioside GM3 (d18:1/18:0); Ganglioside GM3 (d18:1/20:0); Ganglioside GM3 (d18:1/22:0); Ganglioside GM3 (d18:1/24:1(15Z)); Ganglioside GM3 (d18:1/26:1(17Z))); Ganglioside GM3 (d18:1/26:0); Ganglioside GM3 (d18:1/24:0); Ganglioside GM3 (d18:1/25:0); Ganglioside GM1 (18:1/12:0); Ganglioside GM1 (18:1/9Z-18:1); Ganglioside GM1 (18:1/16:0); Ganglioside GM1 (18:1/18:0); Ganglioside GM1 (18:1/20:0); Ganglioside GM1 (18:1/22:0); Ganglioside GM1 (d18:1/24:1(15Z)); Ganglioside GM1 (d18:1/26:1(17Z))); Ganglioside GM1 (d18:1/26:0); Ganglioside GM1 (d18:1/24:0); Ganglioside GM1 (d18:1/25:0); Ganglioside GM2 (d18:1/12:0); Ganglioside GM2 (d18:1/9Z-18:1); Ganglioside GM2 (d18:1/16:0); Ganglioside GM2 (d18:1/18:0); Ganglioside GM2 (d18:1/20:0); Ganglioside GM2 (d18:1/22:0); Ganglioside GM2 (d18:1/24:1(15Z)); Ganglioside GM2 (d18:1/26:1(17Z)); Ganglioside GM2 (d18:1/26:0); Ganglioside GM2 (d18:1/24:0); Ganglioside GM2 (d18:1/25:0); Ganglioside GM1 (d18:0/12:0); Ganglioside GM1 (d18:0/14:0); Ganglioside GM1 (d18:0/16:0); Ganglioside GM1 (d18:0/18:0); Ganglioside GM1 (d18:0/18:1(11Z)); Ganglioside GM1 (d18:0/18:1(9Z)); Ganglioside GM1 (d18:0/20:0); Ganglioside GM1 (d18:0/22:0); Ganglioside GM1 (d18:0/22:1(13Z)); Ganglioside GM1 (d18:0/23:0); Ganglioside GM1 (d18:0/24:0); Ganglioside GM1 (d18:0/24:1(15Z)); Ganglioside GM1 (d18:0/25:0); Ganglioside GM1 (d18:0/26:0); Ganglioside GM1 (d18:0/26:1(17Z)); Ganglioside GM1 (d18:1/14:0); Ganglioside GM1 (d18:1/18:1(11Z)); Ganglioside GM1 (d18:1/22:1(13Z)); Ganglioside GM1 (d18:1/23:0); Ganglioside GM2 (d18:0/12:0); Ganglioside GM2 (d18:0/14:0); Ganglioside GM2 (d18:0/16:0); Ganglioside GM2 (d18:0/18:0); Ganglioside GM2 (d18:0/18:1(11Z)); Ganglioside GM2 (d18:0/18:1(9Z)); Ganglioside GM2 (d18:0/20:0); Ganglioside GM2 (d18:0/22:0); Ganglioside GM2 (d18:0/22:1(13Z)); Ganglioside GM2 (d18:0/23:0); Ganglioside GM2 (d18:0/24:0); Ganglioside GM2 (d18:0/24:1(15Z)); Ganglioside GM2 (d18:0/25:0); Ganglioside GM2 (d18:0/26:0); Ganglioside GM2 (d18:0/26:1(17Z)); Ganglioside GM2 (d18:1/14:0); Ganglioside GM2 (d18:1/18:1(11Z)); Ganglioside GM2 (d18:1/22:1(13Z)); Ganglioside GM2 (d18:1/23:0); Ganglioside GM3 (d18:0/12:0); Ganglioside GM3 (d18:0/14:0); Ganglioside GM3 (d18:0/16:0); Ganglioside GM3 (d18:0/18:0); Ganglioside GM3 (d18:0/18:1(11Z)); Ganglioside GM3 (d18:0/18:1(9Z)); Ganglioside GM3 (d18:0/20:0); Ganglioside GM3 (d18:0/22:0); Ganglioside GM3 (d18:0/22:1(13Z)); Ganglioside GM3 (d18:0/23:0); Ganglioside GM3 (d18:0/24:0); Ganglioside GM3 (d18:0/24:1(15Z)); Ganglioside GM3 (d18:0/25:0); Ganglioside GM3 (d18:0/26:0); Ganglioside GM3 (d18:0/26:1(17Z)); Ganglioside GM3 (d18:1/14:0); Ganglioside GM3 (d18:1/18:1(11Z)); Ganglioside GM3 (d18:1/22:1(13Z)); Ganglioside GM3 (d18:1/23:0); Ganglioside GT1b (d18:0/12:0); Ganglioside GT1b (d18:0/14:0); Ganglioside GT1b (d18:0/16:0); Ganglioside GT1b (d18:0/18:0); Ganglioside GT1b (d18:0/18:1(11Z)); Ganglioside GT1b (d18:0/18:1(9Z)); Ganglioside GT1b (d18:0/20:0); Ganglioside GT1b (d18:0/22:0); Ganglioside GT1b (d18:0/22:1(13Z)); Ganglioside GT1b (d18:0/23:0); Ganglioside GT1b (d18:0/24:0); Ganglioside GT1b (d18:0/24:1(15Z)); Ganglioside GT1b (d18:0/25:0); Ganglioside GT1b (d18:0/26:0); Ganglioside GT1b (d18:0/26:1(17Z)); Ganglioside GT1b (d18:1/12:0); Ganglioside GT1b (d18:1/14:0); Ganglioside GT1b (d18:1/16:0); Ganglioside GT1b (d18:1/18:0); Ganglioside GT1b (d18:1/18:1(11Z)); Ganglioside GT1b (d18:1/18:1(9Z)); Ganglioside GT1b (d18:1/20:0); Ganglioside GT1b (d18:1/22:0); Ganglioside GT1b (d18:1/22:1(13Z)); Ganglioside GT1b (d18:1/23:0); Ganglioside GT1b (d18:1/24:0); Ganglioside GT1b (d18:1/24:1(15Z)); Ganglioside GT1b (d18:1/25:0); Ganglioside GT1b (d18:1/26:0); Ganglioside GT1b (d18:1/26:1(17Z)); Ganglioside GT1c (d18:0/12:0); Ganglioside GT1c (d18:0/14:0); Ganglioside GT1c (d18:0/16:0); Ganglioside GT1c (d18:0/18:0); Ganglioside GT1c (d18:0/18:1(11Z)); Ganglioside GT1c (d18:0/18:1(9Z)); Ganglioside GT1c (d18:0/20:0); Ganglioside GT1c (d18:0/22:0); Ganglioside GT1c (d18:0/22:1(13Z)); Ganglioside GT1c (d18:0/23:0); Ganglioside GT1c (d18:0/24:0); Ganglioside GT1c (d18:0/24:1(15Z)); Ganglioside GT1c (d18:0/25:0); Ganglioside GT1c (d18:0/26:0); Ganglioside GT1c (d18:0/26:1(17Z)); Ganglioside GT1c (d18:1/12:0); Ganglioside GT1c (d18:1/14:0); Ganglioside GT1c (d18:1/16:0); Ganglioside GT1c (d18:1/18:0); Ganglioside GT1c (d18:1/18:1(11Z)); Ganglioside GT1c (d18:1/18:1(9Z)); Ganglioside GT1c (d18:1/20:0); Ganglioside GT1c (d18:1/22:0); Ganglioside GT1c (d18:1/22:1(13Z)); Ganglioside GT1c (d18:1/23:0); Ganglioside GT1c (d18:1/24:0); Ganglioside GT1c (d18:1/24:1(15Z)); Ganglioside GT1c (d18:1/25:0); Ganglioside GT1c (d18:1/26:0); Ganglioside GT1c (d18:1/26:1(17Z)); Ganglioside GT2 (d18:0/12:0); Ganglioside GT2 (d18:0/14:0); Ganglioside GT2 (d18:0/16:0); Ganglioside GT2 (d18:0/18:0); Ganglioside GT2 (d18:0/18:1(11Z)); Ganglioside GT2 (d18:0/18:1(9Z)); Ganglioside GT2 (d18:0/20:0); Ganglioside GT2 (d18:0/22:0); Ganglioside GT2 (d18:0/22:1(13Z)); Ganglioside GT2 (d18:0/23:0); Ganglioside GT2 (d18:0/24:0); Ganglioside GT2 (d18:0/24:1(15Z)); Ganglioside GT2 (d18:0/25:0); Ganglioside GT2 (d18:0/26:0); Ganglioside GT2 (d18:0/26:1(17Z)); Ganglioside GT2 (d18:1/12:0); Ganglioside GT2 (d18:1/14:0); Ganglioside GT2 (d18:1/16:0); Ganglioside GT2 (d18:1/18:0); Ganglioside GT2 (d18:1/18:1(11Z)); Ganglioside GT2 (d18:1/18:1(9Z)); Ganglioside GT2 (d18:1/20:0); Ganglioside GT2 (d18:1/22:0); Ganglioside GT2 (d18:1/22:1(13Z)); Ganglioside GT2 (d18:1/23:0); Ganglioside GT2 (d18:1/24:0); Ganglioside GT2 (d18:1/24:1(15Z)); Ganglioside GT2 (d18:1/25:0); Ganglioside GT2 (d18:1/26:0); Ganglioside GT2 (d18:1/26:1(17Z)); Ganglioside GT3 (d18:0/12:0); Ganglioside GT3 (d18:0/14:0); Ganglioside GT3 (d18:0/16:0); Ganglioside GT3 (d18:0/18:0); Ganglioside GT3 (d18:0/18:1(11Z)); Ganglioside GT3 (d18:0/18:1(9Z)); Ganglioside GT3 (d18:0/20:0); Ganglioside GT3 (d18:0/22:0); Ganglioside GT3 (d18:0/22:1(13Z)); Ganglioside GT3 (d18:0/23:0); Ganglioside GT3 (d18:0/24:0); Ganglioside GT3 (d18:0/24:1(15Z)); Ganglioside GT3 (d18:0/25:0); Ganglioside GT3 (d18:0/26:0); Ganglioside GT3 (d18:0/26:1(17Z)); Ganglioside GT3 (d18:1/12:0); Ganglioside GT3 (d18:1/14:0); Ganglioside GT3 (d18:1/16:0); Ganglioside GT3 (d18:1/18:0); Ganglioside GT3 (d18:1/18:1(11Z)); Ganglioside GT3 (d18:1/18:1(9Z)); Ganglioside GT3 (d18:1/20:0); Ganglioside GT3 (d18:1/22:0); Ganglioside GT3 (d18:1/22:1(13Z)); Ganglioside GT3 (d18:1/23:0); Ganglioside GT3 (d18:1/24:0); Ganglioside GT3 (d18:1/24:1(15Z)); Ganglioside GT3 (d18:1/25:0); Ganglioside GT3 (d18:1/26:0); Ganglioside GT3 (d18:1/26:1(17Z)); Ganglioside GD3 (d18:1/12:0); Ganglioside GD3 (d18:1/9Z-18:1); Ganglioside GD3 (d18:1/16:0); Ganglioside GD3 (d18:1/18:0); Ganglioside GD3 (d18:1/20:0); Ganglioside GD3 (d18:1/22:0); Ganglioside GD3 (d18:1/24:1(15Z)); Ganglioside GD3 (d18:1/26:1(17Z)); Ganglioside GD3 (d18:1/26:0); Ganglioside GD3 (d18:1/24:0); Ganglioside GD3 (d18:1/25:0); Ganglioside GD2 (d18:1/12:0); Ganglioside GD2 (d18:1/9Z-18:1); Ganglioside GD2 (d18:1/16:0); Ganglioside GD2 (d18:1/18:0); Ganglioside GD2 (d18:1/20:0); Ganglioside GD2 (d18:1/22:0); Ganglioside GD2 (d18:1/24:1(15Z)); Ganglioside GD2 (d18:1/26:1(15Z)); Ganglioside GD2 (d18:1/26:0); Ganglioside GD2 (d18:1/24:0); Ganglioside GD2 (d18:1/25:0); Ganglioside GD1a (d18:0/12:0); Ganglioside GD1a (d18:0/14:0); Ganglioside GD1a (d18:0/16:0); Ganglioside GD1a (d18:0/18:0); Ganglioside GD1a (d18:0/18:1(11Z)); Ganglioside GD1a (d18:0/18:1(9Z)); Ganglioside GD1a (d18:0/20:0); Ganglioside GD1a (d18:0/22:0); Ganglioside GD1a (d18:0/22:1(13Z)); Ganglioside GD1a (d18:0/23:0); Ganglioside GD1a (d18:0/24:0); Ganglioside GD1a (d18:0/24:1(15Z)); Ganglioside GD1a (d18:0/25:0); Ganglioside GD1a (d18:0/26:0); Ganglioside GD1a (d18:0/26:1(17Z)); Ganglioside GD1a (d18:1/12:0); Ganglioside GD1a (d18:1/14:0); Ganglioside GD1a (d18:1/16:0); Ganglioside GD1a (d18:1/18:0); Ganglioside GD1a (d18:1/18:1(11Z)); Ganglioside GD1a (d18:1/18:1(9Z)); Ganglioside GD1a (d18:1/20:0); Ganglioside GD1a (d18:1/22:0); Ganglioside GD1a (d18:1/22:1(13Z)); Ganglioside GD1a (d18:1/23:0); Ganglioside GD1a (d18:1/24:0); Ganglioside GD1a (d18:1/24:1(15Z)); Ganglioside GD1a (d18:1/25:0); Ganglioside GD1a (d18:1/26:0); Ganglioside GD1a (d18:1/26:1(17Z)); Ganglioside GD1b (d18:0/12:0); Ganglioside GD1b (d18:0/14:0); Ganglioside GD1b (d18:0/16:0); Ganglioside GD1b (d18:0/18:0); Ganglioside GD1b (d18:0/18:1(11Z)); Ganglioside GD1b (d18:0/18:1(9Z)); Ganglioside GD1b (d18:0/20:0); Ganglioside GD1b (d18:0/22:0); Ganglioside GD1b (d18:0/22:1(13Z)); Ganglioside GD1b (d18:0/23:0); Ganglioside GD1b (d18:0/24:0); Ganglioside GD1b (d18:0/24:1(15Z)); Ganglioside GD1b (d18:0/25:0); Ganglioside GD1b (d18:0/26:0); Ganglioside GD1b (d18:0/26:1(17Z)); Ganglioside GD1b (d18:1/12:0); Ganglioside GD1b (d18:1/14:0); Ganglioside GD1b (d18:1/16:0); Ganglioside GD1b (d18:1/18:0); Ganglioside GD1b (d18:1/18:1(11Z)); Ganglioside GD1b (d18:1/18:1(9Z)); Ganglioside GD1b (d18:1/20:0); Ganglioside GD1b (d18:1/22:0); Ganglioside GD1b (d18:1/22:1(13Z)); Ganglioside GD1b (d18:1/23:0); Ganglioside GD1b (d18:1/24:0); Ganglioside GD1b (d18:1/24:1(15Z)); Ganglioside GD1b (d18:1/25:0); Ganglioside GD1b (d18:1/26:0); Ganglioside GD1b (d18:1/26:1(17Z)); Ganglioside GD2 (d18:0/12:0); Ganglioside GD2 (d18:0/14:0); Ganglioside GD2 (d18:0/16:0); Ganglioside GD2 (d18:0/18:0); Ganglioside GD2 (d18:0/18:1(11Z)); Ganglioside GD2 (d18:0/18:1(9Z)); Ganglioside GD2 (d18:0/20:0); Ganglioside GD2 (d18:0/22:0); Ganglioside GD2 (d18:0/22:1(13Z)); Ganglioside GD2 (d18:0/23:0); Ganglioside GD2 (d18:0/24:0); Ganglioside GD2 (d18:0/24:1(15Z)); Ganglioside GD2 (d18:0/25:0); Ganglioside GD2 (d18:0/26:0); Ganglioside GD2 (d18:0/26:1(17Z)); Ganglioside GD2 (d18:1/14:0); Ganglioside GD2 (d18:1/18:1(11Z)); Ganglioside GD2 (d18:1/22:1(13Z)); Ganglioside GD2 (d18:1/23:0); Ganglioside GD3 (d18:0/12:0); Ganglioside GD3 (d18:0/14:0); Ganglioside GD3 (d18:0/16:0); Ganglioside GD3 (d18:0/18:0); Ganglioside GD3 (d18:0/18:1(11Z)); Ganglioside GD3 (d18:0/18:1(9Z)); Ganglioside GD3 (d18:0/20:0); Ganglioside GD3 (d18:0/22:0); Ganglioside GD3 (d18:0/22:1(13Z)); Ganglioside GD3 (d18:0/23:0); Ganglioside GD3 (d18:0/24:0); Ganglioside GD3 (d18:0/24:1(15Z)); Ganglioside GD3 (d18:0/25:0); Ganglioside GD3 (d18:0/26:0); Ganglioside GD3 (d18:0/26:1(17Z)); Ganglioside GD3 (d18:1/14:0); Ganglioside GD3 (d18:1/18:1(11Z)); Ganglioside GD3 (d18:1/22:1(13Z)); Ganglioside GD3 (d18:1/23:0); Ganglioside GQ1c (d18:0/12:0); Ganglioside GQ1c (d18:0/14:0); Ganglioside GQ1c (d18:0/16:0); Ganglioside GQ1c (d18:0/18:0); Ganglioside GQ1c (d18:0/18:1(11Z)); Ganglioside GQ1c (d18:0/18:1(9Z)); Ganglioside GQ1c (d18:0/20:0); Ganglioside GQ1c (d18:0/22:0); Ganglioside GQ1c (d18:0/22:1(13Z)); Ganglioside GQ1c (d18:0/23:0); Ganglioside GQ1c (d18:0/24:0); Ganglioside GQ1c (d18:0/24:1(15Z)); Ganglioside GQ1c (d18:0/25:0); Ganglioside GQ1c (d18:0/26:0); Ganglioside GQ1c (d18:0/26:1(17Z)); Ganglioside GQ1c (d18:1/12:0); Ganglioside GQ1c (d18:1/14:0); Ganglioside GQ1c (d18:1/16:0); Ganglioside GQ1c (d18:1/18:0); Ganglioside GQ1c (d18:1/18:1(11Z)); Ganglioside GQ1c (d18:1/18:1(9Z)); Ganglioside GQ1c (d18:1/20:0); Ganglioside GQ1c (d18:1/22:0); Ganglioside GQ1c (d18:1/22:1(13Z)); Ganglioside GQ1c (d18:1/23:0); Ganglioside GQ1c (d18:1/24:0); Ganglioside GQ1c (d18:1/24:1(15Z)); Ganglioside GQ1c (d18:1/25:0); Ganglioside GQ1c (d18:1/26:0); Ganglioside GQ1c (d18:1/26:1(17Z)); SM(d18:1/26:1(17Z)); SM(d18:0/14:1(9Z)(OH)); SM(d18:0/16:1(9Z)(OH)); SM(d18:0/16:1(9Z)); SM(d18:0/20:2(11Z,14Z)); SM(d18:0/22:1(13Z)(OH)); SM(d18:0/22:2(13Z,16Z)(OH)); SM(d18:0/22:3(10Z,13Z,16Z)); SM(d18:0/24:1(15Z)(OH)); Lipopolysaccharide

Gene Ontology:
Function: lipid binding; binding

References:
PMID 19159218, PMID 14702039, PMID 11780052, PMID 2402637, PMID 7517398, PMID 9240454, PMID 9441745, PMID 9568897